Relations of Homo sapiens OR10G7 in Comparative Toxicogenomics Database, through Pathway Commons

OR10G7 is affected by Arsenic [PMID 25304211]; Resveratrol [PMID 23557933]; benzo[a]pyrene [PMID 27901495].